Organism: Klebsiella variicola (strain 342) (Klebsiella pneumoniae)

Sub-pathway: succinate from succinyl-CoA (ligase route)
Step 1 of 1: Succinate--CoA ligase [ADP-forming] subunit beta, gene sucC (KPK_3836), UniProt B5XZD1, EC 6.2.1.5
  succinyl-CoA + ADP + phosphate => succinate + ATP + CoA [RHEA:17661]
  succinyl-CoA + GDP + phosphate => GTP + succinate + CoA [RHEA:22120]
  Cofactors: Mg(2+)
  Function: Succinyl-CoA synthetase functions in the citric acid cycle (TCA), coupling the hydrolysis of succinyl-CoA to the synthesis of either ATP or GTP and thus represents the only step of substrate-level phosphorylation in the TCA. The beta subunit provides nucleotide specificity of the enzyme and binds the substrate succinate, while the binding sites for coenzyme A and phosphate are found in the alpha subunit.
  Evidence for the pathway: by sequence model

Pathway: tricarboxylic acid cycle (carbohydrate metabolism) in Klebsiella variicola (strain 342) (Klebsiella pneumoniae).
